4-trimethylaminobutyraldehyde dehydrogenase (ALDH9A1, UniProt P49189)

Organism: Homo sapiens
EC: 1.2.1.47; 1.2.1.3; 1.2.1.19
Copies in the complex: 4

Function:
Converts gamma-trimethylaminobutyraldehyde into gamma-butyrobetaine. Catalyzes the irreversible oxidation of a broad range of aldehydes to the corresponding acids in an NAD-dependent reaction.

Reactions catalysed:
4-Trimethylammoniobutanal + NAD + Water => 4-Trimethylammoniobutanoic acid + NADH + Hydrogen Ion